2,4-diaminopentanoate dehydrogenase
Rhea reaction RHEA:24192

Enzyme classification: EC 1.4.1.12, 2,4-diaminopentanoate dehydrogenase
Equation: (2R,4S)-2,4-diaminopentanoate + NADP(+) + H2O = (2R)-2-amino-4-oxopentanoate + NH4(+) + NADPH + H(+)
Left side:
- (2R,4S)-2,4-diaminopentanoate [(2R,4S)-2,4-diazaniumylpentanoate]: CHEBI:58697; formula C5H13N2O2, charge 1; SMILES C[C@H]([NH3+])C[C@@H]([NH3+])C(=O)[O-]
- NADP(+) [NADP(3−)]: CHEBI:58349; formula C21H25N7O17P3, charge -3; SMILES NC(=O)c1ccc[n+]([C@@H]2O[C@H](COP(=O)([O-])OP(=O)([O-])OC[C@H]3O[C@@H](n4cnc5c(N)ncnc54)[C@H](OP(=O)([O-])[O-])[C@@H]3O)[C@@H](O)[C@H]2O)c1
- H2O [water]: CHEBI:15377; formula H2O, charge 0; SMILES O
Right side:
- (2R)-2-amino-4-oxopentanoate [(R)-2-amino-4-oxopentanoic acid zwitterion]: CHEBI:134102; formula C5H9NO3, charge 0; SMILES CC(=O)C[C@@H]([NH3+])C(=O)[O-]
- NH4(+) [ammonium]: CHEBI:28938; formula H4N, charge 1; SMILES [NH4+]
- NADPH [NADPH(4−)]: CHEBI:57783; formula C21H26N7O17P3, charge -4; SMILES NC(=O)C1=CN([C@@H]2O[C@H](COP(=O)([O-])OP(=O)([O-])OC[C@H]3O[C@@H](n4cnc5c(N)ncnc54)[C@H](OP(=O)([O-])[O-])[C@@H]3O)[C@@H](O)[C@H]2O)C=CC1
- H(+) [hydron]: CHEBI:15378; formula H, charge 1; SMILES [H+]
Reaction SMILES (left to right): C[C@H]([NH3+])C[C@@H]([NH3+])C(=O)[O-].NC(=O)C1=CC=C[N+]([C@@H]2O[C@H](COP(=O)([O-])OP(=O)([O-])OC[C@H]3O[C@@H](N4C=NC5=C4N=CN=C5N)[C@H](OP(=O)([O-])[O-])[C@@H]3O)[C@@H](O)[C@H]2O)=C1.[H]O[H]>>CC(=O)C[C@@H]([NH3+])C(=O)[O-].[H][N+]([H])([H])[H].NC(=O)C1=CN([C@@H]2O[C@H](COP(=O)([O-])OP(=O)([O-])OC[C@H]3O[C@@H](N4C=NC5=C4N=CN=C5N)[C@H](OP(=O)([O-])[O-])[C@@H]3O)[C@@H](O)[C@H]2O)C=CC1.[H+]
Status: approved, chemically balanced.
Gene Ontology function: GO:0047530 2,4-diaminopentanoate dehydrogenase activity
Cross-references: MetaCyc 24-DIAMINOPENTANOATE-DEHYDROGENASE-RXN; KEGG R04201
Comment: Published in: "Lysine metabolism by clostridia. XIIB 2,4-Diaminohexanoate dehydrogenase (2,4-diaminopentanoate dehydrogenase)." Stadtman, T.C. Adv. Enzymol. Relat. Areas Mol. Biol. 38 (1973) 441–445.
Specific form of: a secondary alkyl amine + NADP(+) + H2O = a ketone + NH4(+) + NADPH + H(+) (RHEA:74179)

Enzymes curated in Swiss-Prot (1 proteins, 1 organisms):
- Acetoanaerobium sticklandii (strain ATCC 12662 / DSM 519 / JCM 1433 / CCUG 9281 / NCIMB 10654 / HF) (Clostridium sticklandii): ord, 2,4-diaminopentanoate dehydrogenase (E3PY99; experimental; PMID:4684685)

Literature: PMID:4684685, PMID:4394942, PMID:19251850
